Organism: Bacillus subtilis 168
Source: SubtiWiki

Genes in order:
1. ydbB (BSU_04410): unknown
2. ydbC (BSU_04420): unknown

Operon: ydbB to ydbC operon
